Causal activity model. Organism: Homo sapiens, Vaccinia virus WR.

1. protein sequestering activity, enabled by OPG029 [PMID 31127039]
   input: STAT2 [PMID 27907166]; HDAC4 [PMID 27907166]
   occurs in: nucleus [PMID 31127039]
   part of: symbiont-mediated suppression of host type I interferon-mediated signaling pathway [PMID 31127039]
   directly negatively regulates (-) step 2 (HDAC4 molecular adaptor activity) [PMID 27907166]; step 4 (STAT2 DNA-binding transcription factor activity) [PMID 31127039]

2. molecular adaptor activity, enabled by HDAC4 [PMID 31127039]
   input: STAT2 [PMID 31127039]
   occurs in: chromatin [PMID 31127039]
   part of: type I interferon-mediated signaling pathway [PMID 31127039]
   directly positively regulates (+) step 4 (STAT2 DNA-binding transcription factor activity) [PMID 31127039]

3. protein tyrosine kinase activity, enabled by JAK1 [PMID 7532278]
   input: STAT2 [PMID 7532278]
   occurs in: cytoplasm [PMID 7532278]
   part of: type I interferon-mediated signaling pathway [PMID 7532278]
   directly positively regulates (+) step 4 (STAT2 DNA-binding transcription factor activity) [PMID 7532278]

4. DNA-binding transcription factor activity, enabled by STAT2 [PMID 31127039]
   occurs in: chromatin [PMID 31127039]
   part of: type I interferon-mediated signaling pathway [PMID 23391734]

Gene products: HDAC4, JAK1, OPG029, STAT2

Model: Poxvirus-OPG029 inhibition of host HDAC4_STAT2 (Human-Poxvirus)